Model for USP7 mediating the ERK1/2 signaling pathway through deubiquitination of Raf-1
USP7 regulates the ERK1/2 signaling pathway through deubiquitinating Raf-1 in lung adenocarcinoma. Hong-Beom Park, et al. Cell Death Dis. 2022 Aug;13(8):698. PMC9365811, F6

USP7 deubiquitinates M1-, K6-, K11-, K27-, K33-, K48-linked polyubiquitin chains of Raf-1. And USP7 decreases the phosphorylation level of Raf-1 disrupting MEK1/2-ERK1/2 signal transduction through Raf activation. Inactivation of ERK1/2 signaling pathway inhibits the proliferation of lung adenosarcoma cells though delaying the G2/M phase.
